Pathway figure: Identified de novo interactions in the community
Paper: Metabolic Modeling Elucidates the Transactions in the Rumen Microbiome and the Shifts Upon Virome Interactions. Mohammad Mazharul Islam, et al. Front Microbiol. 2019;10:2412. PMC6909001, F2

Caption: Identified de novo interactions in the community. Metabolites in black text were previously known to be exchanged, metabolites in color text are identified in this work. A cartoon inside the circles shows the main pathway map for each organism.
